Mttp (MGI:MGI:106926)
Organism: Mus musculus
Type: Gene Ontology causal activity model

Annotated activities:
- Mttp has lipid carrier activity [direct assay: PMID 12072432]
- Mttp acts causally upstream of or within triglyceride metabolic process [direct assay: PMID 12072432]
- Mttp acts causally upstream of or within low-density lipoprotein particle remodeling (occurs in liver) [direct assay: PMID 27471003]
- Mttp acts causally upstream of or within cholesterol homeostasis [mutant phenotype: PMID 10713055]
- Mttp acts causally upstream of or within lipoprotein transport (occurs in liver; occurs in hepatocyte) [mutant phenotype: PMID 10713055]
- Mttp acts causally upstream of or within lipoprotein metabolic process (occurs in plasma) [mutant phenotype: PMID 10713055]
- Mttp acts causally upstream of or within lipid metabolic process [direct assay: PMID 12072432]
- Mttp acts causally upstream of or within protein lipidation [direct assay: PMID 12072432]
- Mttp acts causally upstream of or within lipoprotein transport [direct assay: PMID 17635917]
- Mttp has protein binding [physical interaction: PMID 17635917]
Other statements:
- Mttp (located in Golgi apparatus) [direct assay: PMID 17635917]
- Mttp (located in endoplasmic reticulum) [direct assay: PMID 17635917]
- Mttp (part of signaling receptor complex) [sequence orthology: PMID 23382219]